Reaction: H(+) + 3-chloro-cis,cis-muconate = trans-4-carboxymethylenebut-2-en-4-olide + chloride
Mass and charge balanced.

The same reaction in each source database:
- ModelSEED: 3-Chloro-cis,cis-muconate = Cl- + 4-Carboxymethylenebut-2-en-4-olide

Names: R05391; 3-chloro-cis,cis-muconate cycloisomerase; chloromuconate cycloisomerase
EC numbers: 5.5.1.7 (chloromuconate cycloisomerase)
Source identifiers: ModelSEED rxn06910
MetaNetX MNXR149208
